Modulator of FtsH protease HflK (hflK, b4174, UniProt P0ABC7)

Organism: Escherichia coli K-12 MG1655
General function: response to heat
Specific function: HflC and HflK help govern the stability of phage lambda cII protein, and thereby control the lysogenization frequency of phage lambda. HflKC inhibits the SecY-degrading activity of FtsH, possibly helping quality control of integral membrane proteins.

Gene Ontology
Function: integral component of external side of plasma membrane; negative regulation of metalloenzyme activity; response to heat